Automatic matches of the figure's words to Homo sapiens gene names (unchecked): GALT, GALK1, PTEN, IGF1

Caption: Key components of the PI3K/Akt signaling pathway examined in the GalT-deficient mice are depicted in green squares. “⬆” and “⬇” indicates the direction of change in mRNA and protein levels of each components.
Paper: Galactose-1 phosphate uridylyltransferase (GalT) gene: a novel positive regulator of the PI3K/Akt signaling pathway in mouse fibroblasts. Bijina Balakrishnan, et al. Biochem Biophys Res Commun. ;470(1):205-212. PMC4728015, F4
Pathway figure: Galactose-1 phosphate uridylyltransferase (GalT) gene: a novel positive regulator of the PI3K/Akt signaling pathway in mouse fibroblasts
